glycerol:(acceptor) 1-oxidoreductase
KEGG reaction R01045
Also called: glycerol:acceptor 2-oxidoreductase

## Equation
Glycerol + Acceptor <=> Glycerone + Reduced acceptor

## Compounds
* Acceptor (C00028)
* Reduced acceptor (C00030)
* Glycerol (C00116, C3H8O3)
* Glycerone (C00184, C3H6O3)

## Substrate-product pairs
* Glycerol / Glycerone (RC00029)

## Enzymes
* glycerol dehydrogenase (acceptor) (EC 1.1.99.22)

## Cross-references
* RHEA: 17496
